Molecular features of uncoupling protein 1 support a conventional mitochondrial carrier-like mechanism
The molecular features of uncoupling protein 1 support a conventional mitochondrial carrier-like mechanism. Paul G. Crichton, et al. Biochimie. 2017 Mar;134:35-50. PMC5395090, F1

Left: norepinephrine (NE) released in response to physiological stimuli (e.g. cold exposure or overfeeding) activates a cAMP-dependent pathway leading to the release of fatty acids from cellular lipid stores. β3, β3-adrenergic receptor; Gs, Gαs protein; AC, adenylate cyclase; PKA, protein kinase A; HSL, hormone sensitive lipase. Right: free fatty acids interact to activate UCP1 in mitochondria, overcoming inhibition of the protein by cytosolic purine nucleotides. Activated UCP1 catalyses the leak of protons across the mitochondrial inner membrane, dissipating the electrochemical proton gradient generated by the respiratory chain that would otherwise drive ATP synthesis. As a result, the energy from the oxidation of respiratory substrates is released as heat.

Automatic matches of the figure's words to Mus musculus gene names (unchecked): gs, Gs, Ucp1, H20
